A compound

[Properties]
* Formula: C21H24O7
* Exact mass: 388.1522
* Mol weight: 388.41

[Classification]
* Phytochemical compounds > Terpenoids > Sesquiterpenoids (C15) > Others

This compound is Alectrol.
KEGG compound C09059
Also called: Orobanchyl acetate

[Cross-references]
* PubChem: 11251
* ChEBI: 2565
* KNApSAcK: C00003401
* J-GLOBAL: J632.908J
